Organism: Helicobacter pylori (strain ATCC 700392 / 26695) (Campylobacter pylori)

Member: Elongation factor P, gene efp (HP_0177), UniProt P56004
  Location: Cytoplasm
  Function: Involved in peptide bond synthesis. Stimulates efficient translation and peptide-bond synthesis on native or reconstituted 70S ribosomes in vitro. Probably functions indirectly by altering the affinity of the ribosome for aminoacyl-tRNA, thus increasing their reactivity as acceptors for peptidyl transferase (By similarity).

Pathway: polypeptide chain elongation (protein biosynthesis) in Helicobacter pylori (strain ATCC 700392 / 26695) (Campylobacter pylori).
